MNXR134934: 12-methyl-trans-tetra-dec-2-enoyl-ACP:NAD+ oxidoreductase (A-specific)

Reaction: NADH + 12-methyl-trans-tetra-dec-2-enoyl-ACP = 12-methyl-tetra-decanoyl-ACP + NAD(+)
Not balanced or not checked.
Compounds:
- NADH (MNXM10; chebi:57945), C21H27N7O14P2, charge -2, SMILES NC(=O)C1=CN([C@@H]2O[C@H](COP(=O)([O-])OP(=O)([O-])OC[C@H]3O[C@@H](N4C=NC5=C4N=CN=C5N)[C@H](O)[C@@H]3O)[C@@H](O)[C@H]2O)C=CC1
- 12-methyl-trans-tetra-dec-2-enoyl-ACP (MNXM8015; seedM:cpd11514)
- 12-methyl-tetra-decanoyl-ACP (MNXM6636; seedM:cpd11515)
- NAD(+) (MNXM8; chebi:57540), C21H26N7O14P2, charge -1, SMILES NC(=O)C1=CC=C[N+]([C@@H]2O[C@H](COP(=O)([O-])OP(=O)([O-])OC[C@H]3O[C@@H](N4C=NC5=C4N=CN=C5N)[C@H](O)[C@@H]3O)[C@@H](O)[C@H]2O)=C1
EC numbers: 1.3.1.0

The same reaction in each source database:
- ModelSEED rxn05437 (12-methyl-trans-tetra-dec-2-enoyl-ACP:NAD+ oxidoreductase (A-specific)): NADH + H+ + 12-methyl-trans-tetra-dec-2-enoyl-ACP = NAD + 12-methyl-tetra-decanoyl-ACP
